MNXR166792: reaction in the MetaNetX namespace

Reaction: a 1-acyl-sn-glycero-3-phosphocholine + a triacyl-sn-glycerol = a 1,2-diacyl-sn-glycerol + a 1,2-diacyl-sn-glycero-3-phosphocholine
Not balanced or not checked.
Compounds:
- a 1-acyl-sn-glycero-3-phosphocholine (MNXM1108002; chebi:58168), C9H19NO7P*, charge 0, SMILES [*]C(=O)OC[C@@H](O)COP(=O)([O-])OCC[N+](C)(C)C
- a triacyl-sn-glycerol (MNXM732993; chebi:64615), C6H5O6*3, charge 0, SMILES [*]C(=O)OCC(COC([*])=O)OC([*])=O
- a 1,2-diacyl-sn-glycerol (MNXM1108364; chebi:17815), C5H6O5*2, charge 0, SMILES [*]C(=O)OC[C@H](CO)OC([*])=O
- a 1,2-diacyl-sn-glycero-3-phosphocholine (MNXM1364390; chebi:57643), C10H18NO8P*2, charge 0, SMILES [*]C(=O)OC[C@H](COP(=O)([O-])OCC[N+](C)(C)C)OC([*])=O

The same reaction in each source database:
- Rhea 32843: a 1,2-diacyl-sn-glycerol + a 1,2-diacyl-sn-glycero-3-phosphocholine = a triacyl-sn-glycerol + a 1-acyl-sn-glycero-3-phosphocholine
